Automatic matches of the figure's words to Homo sapiens gene names (unchecked): HLA-C, CD274, PDCD1, RPL17, TRBV20OR9-2, TRA, TRB, TRD, TRG

Caption: Programmed cell death-ligand 1 (PD-L-1) pathway. (A) Upregulation of programmed cell death protein 1 (PD-1) pathway leads to increased inhibition of T cell/ immune response. (B) Inhibition of the PD-1 pathway via anti-PD-L1 leads to upregulation of immune response. MHC, major histocompatibility complex; TCR, T cell receptor.
Paper: Atezolizumab-induced type 1 diabetes mellitus in a patient with metastatic renal cell carcinoma. Wedad Rahman, et al. BMJ Case Rep. 2020;13(7):e233842. PMC7333809, F2
Pathway figure: Atezolizumab-induced type 1 diabetes mellitus in a patient with metastatic renal cell carcinoma
